Organism: Homo sapiens
Category: Metabolite Pathway / Drug Action

Compounds and other labels in the diagram
Dipivefrin

Pathway: Dipivefrin Drug Metabolism Action Pathway (SMP0142906)